retinol acetate
Dicentrarchus labrax, Comparative Toxicogenomics Database, MeSH C009166

Retinol acetate results in increased expression of:
- RARG (PMID 16022748)
